SynGO synapse annotation of Kcnj9
GO-CAM causal activity model. Organism: Mus musculus.
Rationale: p.1371: (a) (b)(c) (d)Fig. 6 GABAB receptors co-localize with GIRK subunits in parallel fibre terminals. Electron micrographs show co-localization of GABAB1 and GIRK3 (a and b), as well as co-localization of GIRK1 or GIRK2 with GIRK3 (c and d), in the same parallel fibre terminal, as revealed using double-labelling pre-embedding methods. (a and b) The peroxidase reaction product (HRP) indicating GIRK3 immunoreactivity filled parallel fibre terminals (pf), whereas immunoparticles (GABAB1 immunoreactivity) were mainly located along the extrasynaptic plasma membrane, and occasionally in the pre-synaptic membrane specialization of parallel fibre terminals (pf) establishing excitatory synapses on PC spines (s) (arrows). (c and d). Experimental description: p.1364: Ageand sex-matched wild-type (WT) mice were obtained from Charles River Laboratories (Barcelona, Spain) and they were housed on a 12 h light/dark cycle, with food and water avai

Annotated activities:
1. activity of Kcnj9 [PMID 19558451]
   occurs in: presynaptic membrane (part of parallel fiber to Purkinje cell synapse) [PMID 19558451]

Gene products: Kcnj9